Curated chemical-gene interactions, Comparative Toxicogenomics Database
Organism: Homo sapiens

The compound results in increased expression of mRNA:
- ATF3, CXCL8 (PMID 27965148)
- TFF1 (PMID 19338011)

The compound results in decreased activity of protein:
- MAOA, MAOB (PMID 27270453)

The compound results in increased expression of protein:
- CD86 (PMID 29540657)

Interactions in context:
- the compound inhibits the reaction [Estradiol binds to ESR1 protein] (PMID 19338011)
- the compound inhibits the reaction [Estradiol binds to ESR2 protein] (PMID 19338011)

Effects on cell and tissue processes:
- the compound results in increased monocyte activation involved in immune response, in THP-1 Cells (PMID 29540657)

Compound: benzyl benzoate (MeSH C006723)
